Osteoblast signaling
Homo sapiens pathway, WikiPathways WP322
Classified as: signaling pathway pertinent to development; signaling pathway; osteoblast

Osteoblasts are specialized, terminally differentiated cell of mesenchymal origin. They create dense, crosslinked collagen and also specialized proteins, including osteocalcin and osteopontin. This pathway illustrates various signaling pathways in osteoblasts relevant to collagen and protein production.

Proteins on this pathway have targeted assays available via the CPTAC Assay Portal

Steps of the pathway (the order is not curated; it follows the arrows of the diagram):
1. PDGF-BB complex (2xPDGFB complex) leads to (PDGFRB, PDGFRA)
2. Vitamin D leads to RANK ligand (TNFSF11)
3. Vitamin D leads to Osteoprotegerin (TNFRSF11B)
4. RANK ligand (TNFSF11) leads to Soluble RANK ligand (TNFSF11)
5. Osteoprotegerin (TNFRSF11B) leads to Osteoprotegerin (TNFRSF11B)
6. Parathyroid hormone (PTH) leads to PTH receptor (PTH1R)
7. PTH receptor (PTH1R) leads to RANK ligand (TNFSF11)
8. PDGFRB leads to Osteoprotegerin (TNFRSF11B)
9. PDGFRB inhibits Osteocalcin (BGLAP)
10. Vitamin D leads to Osteocalcin (BGLAP)
11. Vitamin D inhibits Bone sialoprotein (IBSP)
12. Vitamin D leads to FGF-23 (FGF23)
13. Bone sialoprotein (IBSP) leads to Bone sialoprotein (IBSP)
14. FGF-23 (FGF23) leads to FGF-23 (FGF23)
15. Na⁺ leads to Na⁺
16. Phosphate inhibits Collagen 1 (COL1A1) (catalysed by NPT3 (SLC17A2))
17. PTH receptor (PTH1R) inhibits Collagen 1 (COL1A1)
18. PDGF-BB complex (2xPDGFB complex) leads to (PDGF Ra (PDGFRA), PDGF Rb (PDGFB))
19. (PDGF Ra (PDGFRA), PDGF Rb (PDGFB)) inhibits Collagen 1 (COL1A1)

Also drawn, without a connecting line: (ITGAV, ITGB3)

Gene products (14): PTH, TNFRSF11B, TNFSF11, PDGFB, IBSP, PDGFRB, ITGAV, PTH1R, FGF23, COL1A1, ITGB3, PDGFRA, SLC17A2, BGLAP

Small molecules: Vitamin D (HMDB0000876), Na⁺ (CHEBI:29101), Phosphate (PubChem-compound 1061)

Diagram labels: PDGF_Ra/b complex; Osteoblast; Nucleus; avb3 integrin complex